The Divalent Anion:Na+ Symporter (DASS) Family (TC 2.A.47)
==========================================================

Transporter Classification Database family. Class 2: Electrochemical Potential-driven Transporters; subclass 2.A: Porters (uniporters, symporters, antiporters). Superfamily: IT Superfamily.

Functionally characterized proteins of the DASS family (also called the SLC13 family) transport (1) organic di- and tricarboxylates of the Krebs Cycle as well as dicarboxylate amino acid, (2) inorganic sulfate and (3) phosphate. These proteins are found in Gram-negative bacteria, cyanobacteria, archaea, plant chloroplasts, yeast and animals. They vary in size from 432 amino acyl residues (M. jannaschii) to 923 residues (Saccharomyces cerevisiae). The three S. cerevisiae proteins are large (881-923 residues); the animal proteins are substantially smaller (539-616 residues), and the bacterial proteins are still smaller (461-612 residues). They exhibit 11-14 putative transmembrane α-helical spanners (TMSs). An 11 TMS model for the animal NaDC-1 and hNaSi-1 carriers has been proposed (Li and Pajor, 2003; Pajor, 1999). Two serine residues in the human sulfate transporter, hNaSi-1 (Q9BZW2), one in TMS 5 and one in TMS 6, are required for sulfate transport (Li and Pajor, 2003). The former carrier and the other NaDC isoforms cotransport 3 Na+ with each dicarboxylate. Protonated tricarboxylates are also cotransported with 3 Na+. Several organisms possess multiple paralogues of the DASS family (e.g., 4 for E. coli; 2 for H. influenzae, 3 for S. cerevisiae, and at least 4 for C. elegans).

The phylogenetic tree for the DASS family reveals six clusters as follows: (1) all animal homologues; (2) all yeast proteins; (3) a functionally uncharacterized protein from Ralstonia eutrophus; (4) three E. coli proteins plus one from H. influenzae and one from spinach chloroplasts (the SodiT1 oxoglutarate:malate translocator); (5) an E. coli Orf that clusters loosely with a sulfur deprivation regulated protein of Synechocystis, and (6) an M. jannaschii protein that clusters loosely with an H. influenzae Orf.

Distant homologues of DASS family proteins may include members of the Ars (arsenite exporter) (TC #3.A.4) family as well as the NhaB (TC #2.A.34) and NhaC (TC #2.A.35) Na+/H+ antiporter families. The DASS family is therefore a member of the ion transporter (IT) superfamily (Rabus et al., 1999).

The generalized transport reaction catalyzed by the DASS family proteins is probably:

Anion2- (out) + nM+ [Na+ or H+] (out) → Anion2- (in) + nM+ (in).